MNXR189820: Phosphopentomutase

Reaction: alpha-D-ribose 1-phosphate + 2 H(+) = alpha-D-ribofuranose 5-phosphate
Mass and charge balanced.
EC numbers: 5.4.2; 5.4.2.2 (phosphoglucomutase (alpha-D-glucose-1,6-bisphosphate-dependent)); 5.4.2.7 (phosphopentomutase)

The same reaction in each source database:
- BiGG PPM (Phosphopentomutase): Alpha-D-Ribose 5-phosphate = Alpha-D-Ribose 1-phosphate
- BiGG PPMh (Phosphopentosemutase): Alpha-D-Ribose 5-phosphate = Alpha-D-Ribose 1-phosphate
- KEGG R01057 (D-ribose 1,5-phosphomutase): alpha-D-Ribose 1-phosphate <=> D-Ribose 5-phosphate
- Rhea 18793: alpha-D-ribose 1-phosphate = D-ribose 5-phosphate
- SABIO-RK 2261: alpha-D-Ribose 1-phosphate = alpha-D-Ribose 5-phosphate
- ModelSEED rxn00778 (D-Ribose 1,5-phosphomutase; D-ribose 1,5-phosphomutase; PPM; Phosphopentomutase; R01057; alpha-D-Ribose 1-phosphate 1,6-phosphomutase; alpha-D-glucose-1,6-bisphosphate:deoxy-D-ribose-1-phosphate phosphotransferase; alpha-D-ribose 1,5-phosphomutase; deoxyribomutase; deoxyribose phosphomutase; phosphodeoxyribomutase; phosphoribomutase): Ribose 1-phosphate = ribose-5-phosphate
- ModelSEED rxn15115 (D-Ribose 1,5-phosphomutase; Phosphoglucomutase; R01057; phosphopentomutase): Ribose 1-phosphate = alpha-D-Ribose 5-phosphate
- ModelSEED rxn32821 (Phosphopentomutase; D-Ribose 1,5-phosphomutase; D-ribose 1,5-phosphomutase; PPM; alpha-D-Ribose 1-phosphate 1,6-phosphomutase; alpha-D-glucose-1,6-bisphosphate:deoxy-D-ribose-1-phosphate phosphotransferase; alpha-D-ribose 1,5-phosphomutase; deoxyribomutase; deoxyribose phosphomutase; phosphodeoxyribomutase; phosphoribomutase; rxn525_p): Ribose 1-phosphate = ribose-5-phosphate
- ModelSEED rxn34262 (Phosphoglucomutase; D-Ribose 1,5-phosphomutase; R_PPMh; phosphopentomutase): Ribose 1-phosphate = alpha-D-Ribose 5-phosphate
